(S)-allantoin degradation in Brucella canis (strain ATCC 23365 / NCTC 10854 / RM-666)

Class: Nitrogen metabolism

Member: Ureidoglycolate lyase, gene allA (BCAN_A0515), UniProt A9M929, EC 4.3.2.3
  (S)-ureidoglycolate = urea + glyoxylate [RHEA:11304]
  Cofactors: Ni(2+)
  Evidence for the pathway: by sequence model
